microRNA: hsa-miR-155-3p
Species: Mus musculus
Database: miRTarBase
Content: experimentally tested microRNA to target interactions; genes are those of the organism named

Weak evidence from HITS-CLIP聽, PMID 24038734 (1):
- Ddit4 (DNA-damage-inducible transcript 4)
